Rad17 (MGI:MGI:1333807)
GO-CAM causal activity model. Organism: Mus musculus.

Annotated activities:
- Rad17 acts causally upstream of or within DNA damage response [mutant phenotype: PMID 15297881]